An enzyme

Reaction
* prephenate = phenylpyruvate + H2O + CO2

Reactions in KEGG
* L-Arogenate <=> L-Phenylalanine + H2O + CO2 (R00691)
* Prephenate <=> Phenylpyruvate + H2O + CO2 (R01373)

Substrates
* prephenate

Products
* phenylpyruvate; H2O; CO2

Pathways
* Phenylalanine, tyrosine and tryptophan biosynthesis (map00400)
* Metabolic pathways (map01100)
* Biosynthesis of secondary metabolites (map01110)

This enzyme is prephenate dehydratase.
EC 4.2.1.51
Class: Lyases > Carbon-oxygen lyases > Hydro-lyases
Systematic name: prephenate hydro-lyase (decarboxylating; phenylpyruvate-forming)
Also called: prephenate hydro-lyase (decarboxylating)

Comment
* This enzyme in the enteric bacteria also possesses chorismate mutase (EC 5.4.99.5) activity, and converts chorismate into prephenate.

Orthologs
* prephenate dehydratase (pheA2, K04518): budding yeast PHA2
* chorismate mutase / prephenate dehydratase (pheA, K14170): E. coli pheA
* cyclohexadienyl dehydratase (pheC, K01713)
* arogenate/prephenate dehydratase (ADT, PDT, K05359): Arabidopsis ADT6, ADT1, PD1, ADT2, ADT4, ADT5

History
* EC 4.2.1.51 created 1972

References
* CERUTTI P and GUROFF G. ENZYMATIC FORMATION OF PHENYLPYRUVIC ACID IN PSEUDOMONAS SP. (ATCC 11299A) AND ITS REGULATION. J Biol Chem 240:3034-8 (1965) PMID:14342329
* COTTON RG and GIBSON F. THE BIOSYNTHESIS OF PHENYLALANINE AND TYROSINE; ENZYMES CONVERTING CHORISMIC ACID INTO PREPHENIC ACID AND THEIR RELATIONSHIPS TO PREPHENATE DEHYDRATASE AND PREPHENATE DEHYDROGENASE. Biochim Biophys Acta 100:76-88 (1965) PMID:14323651
* Schmit JC and Zalkin H. Chorismate mutase-prephenate dehydratase. Partial purification and properties of  the enzyme from Salmonella typhimurium. Biochemistry 8:174-81 (1969) PMID:4887851
